NFU1: pathway-derived functional interactions
Reactome functional interaction network. Organism: Homo sapiens.

- NFU1 acts on [catalysis, shared input] FDX1, GCSH.
- NFU1 is functionally linked, without direction, to [same complex] LIAS.